Reaction: ATP:D-glyceraldehyde 3-phosphotransferase
KEGG reaction R01059

Equation
ATP + D-Glyceraldehyde <=> ADP + D-Glyceraldehyde 3-phosphate

Compounds
  ATP (C00002, C10H16N5O13P3)
  ADP (C00008, C10H15N5O10P2)
  D-Glyceraldehyde 3-phosphate (C00118, C3H7O6P)
  D-Glyceraldehyde (C00577, C3H6O3)

Substrate-product pairs
  ATP / ADP (RC00002)
  D-Glyceraldehyde 3-phosphate / D-Glyceraldehyde (RC00017)

Pathways
  Fructose and mannose metabolism (map00051)

Enzymes
  triokinase (EC 2.7.1.28)

Orthologs
  triose/dihydroxyacetone kinase / FAD-AMP lyase (cyclizing) (DAK, TKFC, K00863): human TKFC; budding yeast DAK2, DAK1; Arabidopsis AT1G48430

Cross-references
  RHEA: 13944
